Pathway figure: The proposed biosynthetic pathway of HupA in H
Paper: Genomic Characterization Provides New Insights Into the Biosynthesis of the Secondary Metabolite Huperzine a in the Endophyte Colletotrichum gloeosporioides Cg01. Xincong Kang, et al. Front Microbiol. 2018;9:3237. PMC6331491, F1

Caption: The proposed biosynthetic pathway of HupA in H. serrata. LDC, lysine decarboxylase; CAO, copper amine oxidase; PKS, polyketides synthases; BBE, berberine bridge enzyme; 2OGD, 2-oxoglutarate-dependent dioxygenases.
